One subsystem of Fuentealb2016 - Genome-scale metabolic reconstruction (iPF215) of Piscirickettsia salmonis LF-89 (BioModels MODEL1610250000), a genome-scale metabolic model of Piscirickettsia salmonis: 2 reactions and 2 genes.

- UMP + ATP => ADP (cpd00008_c0_c) + UDP in the cytoplasm. ATP:nucleoside-phosphate phosphotransferase (EC 2.7.4.14, 2.7.4.22, 2.7.4.4), encoded by 0000000.0.peg.578.
- UDP + ATP => UTP + ADP (cpd00008_c0_c) in the cytoplasm. ATP:nucleoside-diphosphate phosphatransferase (EC 2.7.4.6), encoded by 0000000.0.peg.295.

Subsystem: biosintesis pirimidina U